Ahr
Organism: Mus musculus
Protein name: Aryl hydrocarbon receptor

Ligands in cell-cell communication lists:
1. Icam1 (Intercellular adhesion molecule 1): listed by CellTalkDB; PMID 11448147